Category: Exclusively
Organism: Homo sapiens
Source: UniProt tissue, tissue

Members (23):
1. TAS2R1, TAS2R10, TAS2R13, TAS2R14, TAS2R19, TAS2R20, TAS2R3, TAS2R30, TAS2R31, TAS2R38, TAS2R39, TAS2R4, TAS2R40, TAS2R41, TAS2R43, TAS2R45, TAS2R46, TAS2R5, TAS2R50, TAS2R60, TAS2R7, TAS2R8, TAS2R9